Curated chemical-gene interactions, Comparative Toxicogenomics Database
Organism: Homo sapiens

The compound binds to protein:
- DNMT1 (PMID 16420053)

The compound results in decreased activity of protein:
- DNMT1 (PMID 16420053)

Compound: NSC 303530 (MeSH C508801)
